Participants:
- a ganglioside GT1a alpha [N-acetyl-α-neuraminosyl-(2→3)-β-D-galactosyl-(1→3)-[N-acetyl-α-neuraminosyl-(2→6)]-N-acetyl-β-D-galactosaminyl-(1→4)-[N-acetyl-α-neuraminosyl-(2→3)]-β-D-galactosyl-(1→4)-β-D-glucosyl-(1↔1')-ceramide(3−)]: CHEBI:141724; formula C63H98N5O47R2, charge -3; SMILES [1*][C@@H](O)[C@H](CO[C@@H]1O[C@H](CO)[C@@H](O[C@@H]2O[C@H](CO)[C@H](O[C@@H]3O[C@H](CO[C@]4(C(=O)[O-])C[C@H](O)[C@@H](NC(C)=O)[C@H]([C@H](O)[C@H](O)CO)O4)[C@H](O)[C@H](O[C@@H]4O[C@H](CO)[C@H](O)[C@H](O[C@]5(C(=O)[O-])C[C@H](O)[C@@H](NC(C)=O)[C@H]([C@H](O)[C@H](O)CO)O5)[C@H]4O)[C@H]3NC(C)=O)[C@H](O[C@]3(C(=O)[O-])C[C@H](O)[C@@H](NC(C)=O)[C@H]([C@H](O)[C@H](O)CO)O3)[C@H]2O)[C@H](O)[C@H]1O)NC([2*])=O
- CMP-N-acetyl-beta-neuraminate [CMP-N-acetyl-β-neuraminate(2−)]: CHEBI:57812; formula C20H29N4O16P, charge -2; SMILES CC(=O)N[C@H]1[C@H]([C@H](O)[C@H](O)CO)O[C@](OP(=O)([O-])OC[C@H]2O[C@@H](n3ccc(N)nc3=O)[C@H](O)[C@@H]2O)(C(=O)[O-])C[C@@H]1O
- a ganglioside GQ1b alpha [N-acetyl-α-neuraminosyl-(2→3)-β-D-galactosyl-(1→3)-[N-acetyl-α-neuraminosyl-(2→6)]-N-acetyl-β-D-galactosaminyl-(1→4)-[N-acetyl-α-neuraminosyl-(2→8)-N-acetyl-α-neuraminosyl-(2→3)]-β-D-galactosyl-(1→4)-β-D-glucosyl-(1↔1')-ceramide(4−)]: CHEBI:141711; formula C74H114N6O55R2, charge -4; SMILES [1*][C@@H](O)[C@H](CO[C@@H]1O[C@H](CO)[C@@H](O[C@@H]2O[C@H](CO)[C@H](O[C@@H]3O[C@H](CO[C@]4(C(=O)[O-])C[C@H](O)[C@@H](NC(C)=O)[C@H]([C@H](O)[C@H](O)CO)O4)[C@H](O)[C@H](O[C@@H]4O[C@H](CO)[C@H](O)[C@H](O[C@]5(C(=O)[O-])C[C@H](O)[C@@H](NC(C)=O)[C@H]([C@H](O)[C@H](O)CO)O5)[C@H]4O)[C@H]3NC(C)=O)[C@H](O[C@]3(C(=O)[O-])C[C@H](O)[C@@H](NC(C)=O)[C@H]([C@H](O)[C@@H](CO)O[C@]4(C(=O)[O-])C[C@H](O)[C@@H](NC(C)=O)[C@H]([C@H](O)[C@H](O)CO)O4)O3)[C@H]2O)[C@H](O)[C@H]1O)NC([2*])=O
- CMP [cytidine 5'-monophosphate(2−)]: CHEBI:60377; formula C9H12N3O8P, charge -2; SMILES Nc1ccn([C@@H]2O[C@H](COP(=O)([O-])[O-])[C@@H](O)[C@H]2O)c(=O)n1
- H(+) [hydron]: CHEBI:15378; formula H, charge 1; SMILES [H+]
Reaction SMILES (left to right): [1*][C@@H](O)[C@H](CO[C@@H]1O[C@H](CO)[C@@H](O[C@@H]2O[C@H](CO)[C@H](O[C@@H]3O[C@H](CO[C@]4(C(=O)[O-])C[C@H](O)[C@@H](NC(C)=O)[C@]([H])([C@H](O)[C@H](O)CO)O4)[C@H](O)[C@H](O[C@@H]4O[C@H](CO)[C@H](O)[C@H](O[C@]5(C(=O)[O-])C[C@H](O)[C@@H](NC(C)=O)[C@]([H])([C@H](O)[C@H](O)CO)O5)[C@H]4O)[C@H]3NC(C)=O)[C@H](O[C@]3(C(=O)[O-])C[C@H](O)[C@@H](NC(C)=O)[C@]([H])([C@H](O)[C@H](O)CO)O3)[C@H]2O)[C@H](O)[C@H]1O)NC([2*])=O.[H][C@@]1([C@H](O)[C@H](O)CO)O[C@](OP(=O)([O-])OC[C@H]2O[C@@H](N3C=CC(N)=NC3=O)[C@H](O)[C@@H]2O)(C(=O)[O-])C[C@H](O)[C@H]1NC(C)=O>>[1*][C@@H](O)[C@H](CO[C@@H]1O[C@H](CO)[C@@H](O[C@@H]2O[C@H](CO)[C@H](O[C@@H]3O[C@H](CO[C@]4(C(=O)[O-])C[C@H](O)[C@@H](NC(C)=O)[C@]([H])([C@H](O)[C@H](O)CO)O4)[C@H](O)[C@H](O[C@@H]4O[C@H](CO)[C@H](O)[C@H](O[C@]5(C(=O)[O-])C[C@H](O)[C@@H](NC(C)=O)[C@]([H])([C@H](O)[C@H](O)CO)O5)[C@H]4O)[C@H]3NC(C)=O)[C@H](O[C@]3(C(=O)[O-])C[C@H](O)[C@@H](NC(C)=O)[C@]([H])([C@H](O)[C@@H](CO)O[C@]4(C(=O)[O-])C[C@H](O)[C@@H](NC(C)=O)[C@]([H])([C@H](O)[C@H](O)CO)O4)O3)[C@H]2O)[C@H](O)[C@H]1O)NC([2*])=O.NC1=NC(=O)N([C@@H]2O[C@H](COP(=O)([O-])[O-])[C@@H](O)[C@H]2O)C=C1.[H+]
Status: preliminary, chemically balanced.

These participants make up RHEA:79671: a ganglioside GT1a alpha + CMP-N-acetyl-beta-neuraminate = a ganglioside GQ1b alpha + CMP + H(+)
Comment: Both compounds have been experimentally shown but not their conversion. Based on the alpha-2,8-sialyltransferase catalytic activity of ST8SIA enzymes such as ST8SIA1 (Q92185) we infer this reaction takes place.
General form of 1 reaction(s):
- a ganglioside GT1aalpha (d18:1(4E)) + CMP-N-acetyl-beta-neuraminate = a ganglioside GQ1balpha (d18:1(4E)) + CMP + H(+) (RHEA:79807)
